TGF-beta receptor signaling
Signed pathway graph from NCI-PID. Organism: Homo sapiens.

- SMAD7 promotes (+) proteasomal ubiquitin-dependent protein catabolic process (process)
- AXIN1 is released or formed from Axin/SMAD3
- TGFBR1 (dimer)/Par6/occludin activates or gives rise to (+) betaglycan (dimer); TGFB/TGFBR2/TGFBR1/Par6/occludin
- Axin/ARKADIA/SMAD7 is a complex of SMAD7, Axin/ARKADIA
- Axin/ARKADIA/SMAD7 promotes (+) proteasomal ubiquitin-dependent protein catabolic process (process)
- CaMKIIA activates or gives rise to (+) SMAD2
- DACT2 promotes (+) degradation (process)
- ITCH promotes (+) proteasomal ubiquitin-dependent protein catabolic process (process)
- PPP2CA activates or gives rise to (+) RPS6KB1
- PPP2CB activates or gives rise to (+) RPS6KB1
- RHOA promotes (+) proteasomal ubiquitin-dependent protein catabolic process (process)
- SKIL promotes (+) proteasomal ubiquitin-dependent protein catabolic process (process)
- SMAD2-3 activates or gives rise to (+) SMAD2-3-active
- TGFB/TGFBR2/TGFBR1/DAB2 activates or gives rise to (+) SMAD2-3-active
- TGFB/TGFBR2/TGFBR1/DAXX promotes (+) JNK cascade (process)
- TGFB/TGFBR2/TGFBR1 is a complex of BAMBI/TGFBR1, FKBP12/TGFBR1 (dimer), TRAP-1/TGFBR1 (dimer), TGFB/TGFBR2/betaglycan
- TGFB/TGFBR2/TGFBR1 activates or gives rise to (+) EIF2A; SHC1; SMAD2
- TGFB/TGFBR2/TGFBR1 promotes (+) degradation (process)
- TGFB/TGFBR2/TGFBR1/WWP1/SMAD7 is a complex of WWP1/SMAD7, TGFB/TGFBR2/TGFBR1
- TGFB/TGFBR2/TGFBR1/WWP1/SMAD7 promotes (+) proteasomal ubiquitin-dependent protein catabolic process (process)
- TGFB/TGFBR2/TGFBR1/SMAD7/GADD34 is a complex of SMAD7/GADD34, TGFB/TGFBR2/TGFBR1
- TGFB/TGFBR2/TGFBR1/SMAD7/GADD34/PPP1CA is a complex of ZFYVE9, PPP1CA, TGFB/TGFBR2/TGFBR1/SMAD7/GADD34
- TGFB/TGFBR2/TGFBR1/PPP2R2A is a complex of PPP2R2A, TGFB/TGFBR2/TGFBR1
- TGFB/TGFBR2/TGFBR1/PPP2R2A activates or gives rise to (+) RPS6KB1
- TGFB/TGFBR2/TGFBR1/SMAD7/SMURF1-2/CAV1 is a complex of CAV1, AP2B2, SMAD7/SMURF1-2, PML/SARA/SMAD2-3, TGFB/TGFBR2/TGFBR1
- TGFB/TGFBR2/TGFBR1/SMAD7/SMURF1-2/CAV1 promotes (+) proteasomal ubiquitin-dependent protein catabolic process (process)
- SHC/GRB2/SOS1 is a complex of GRB2/SOS1, SHC1
- SHC/GRB2/SOS1 promotes (+) MAPKKK cascade (process)
- EIF2A/14-3-3 E is a complex of YWHAE, EIF2A
- TGFB/TGFBR2/TGFBR1/SMAD7/YAP65 is a complex of YAP1, SMAD7, TGFB/TGFBR2/TGFBR1
- TGFB/TGFBR2/TGFBR1/PML/SARA/SMAD2-3/AP2B2 is a complex of FKBP1A, CAV1, AP2B2, SMAD7/SMURF1-2, PML/SARA/SMAD2-3, TGFB/TGFBR2/TGFBR1
- TGFB/TGFBR2/TGFBR1/PML/SARA/SMAD2-3/AP2B2 activates or gives rise to (+) SMAD3; SMAD2
- TGFB/TGFBR2/TGFBR1/PML/SARA is a complex of TGFB/TGFBR2/TGFBR1/PML/SARA/SMAD2-3/AP2B2
- SMAD2-3-active is released or formed from TGFB/TGFBR2/TGFBR1/PML/SARA/SMAD2-3/AP2B2
- SMAD2-3/SMAD4 is a complex of SMAD4, SMAD2-3-active
- TGFB/TGFBR2/TGFBR1/STRAP/SMAD7 is a complex of PDPK1, TGFB/TGFBR2/TGFBR1/PML/SARA/SMAD2-3/AP2B2, SMAD7, TGFB/TGFBR2/TGFBR1/STRAP
- TGFB/TGFBR2/TGFBR1/STRAP/SMAD7 activates or gives rise to (+) CTNNB1
- TGFB/TGFBR2/TGFBR1/STRAP/SMAD7 inhibits (-) SMAD3; SMAD2
- TGFB/TGFBR2/TGFBR1/STRAP/SMAD7/NEDD4-2 is a complex of NEDD4L, TGFB/TGFBR2/TGFBR1/STRAP/SMAD7
- TGFB/TGFBR2/TGFBR1/STRAP/SMAD7/NEDD4-2 promotes (+) proteasomal ubiquitin-dependent protein catabolic process (process)
- TAK1/TAB family is a complex of TGFB/TGFBR2/TGFBR1/STRAP/SMAD7, TAK1/TAB family, XIAP
- TAK1/TAB family promotes (+) JNK cascade (process)
- TAK1/XIAP is a complex of TAK1/TAB family, XIAP
- TAK1/XIAP promotes (+) proteasomal ubiquitin-dependent protein catabolic process (process)
- SMAD3 is released or formed from TGFB/TGFBR2/TGFBR1, Axin/SMAD3
- ELF/SMAD3 is a complex of TGFB/TGFBR2/TGFBR1, SMAD3, SPTBN1
- SMAD2 is released or formed from TGFB/TGFBR2/TGFBR1/km23-1/SMAD2
- SMAD2/SMAD4 is a complex of SMAD2, TGFB/TGFBR2/TGFBR1/ENDOFIN/SMAD4
- TGFB/TGFBR2/TGFBR1/ENDOFIN is a complex of SMAD2, TGFB/TGFBR2/TGFBR1/ENDOFIN/SMAD4
- SMAD2/NEDD4-2 is a complex of NEDD4L, SMAD2
- SMAD2/NEDD4-2 promotes (+) proteasomal ubiquitin-dependent protein catabolic process (process)
- TGFB/TGFBR2/betaglycan is a complex of CTGF, betaglycan (dimer), TGFBR2 (dimer), TGFB family (dimer)
- TGFB/TGFBR2/betaglycan activates or gives rise to (+) betaglycan (dimer); TGFB/TGFBR2/TGFBR1/Par6/occludin
- TRAP-1 is released or formed from TRAP-1/TGFBR1 (dimer), TGFB/TGFBR2/betaglycan
- TRAP-1/SMAD4 is a complex of SMAD4, TRAP-1
- FKBP1A is released or formed from TGFB/TGFBR2/betaglycan, FKBP12/TGFBR1 (dimer)
- TGFB/TGFBR2/TGFBR1/Par6/occludin/SMURF1 is a complex of SMURF1, TGFB/TGFBR2/TGFBR1/Par6/occludin
- TGFB/TGFBR2/TGFBR1/Par6/occludin/SMURF1 promotes (+) proteasomal ubiquitin-dependent protein catabolic process (process)
- betaglycan (dimer) is a complex of FKBP12/TGFBR1 (dimer), TRAP-1/TGFBR1 (dimer), TGFB/TGFBR2/betaglycan
- betaglycan/beta Arrestin2 is a complex of ARRB2, betaglycan (dimer)
- TGFB/TGFBR2/TGFBR1/km23-1 is a complex of TGFB/TGFBR2/TGFBR1/km23-1/SMAD2, km23-1 (dimer), TGFB/TGFBR2/TGFBR1
- SMAD2/SMURF2 is a complex of TGFB/TGFBR2/TGFBR1/km23-1, SMURF2, SMAD2
- SMAD2/SMURF2 promotes (+) proteasomal ubiquitin-dependent protein catabolic process (process)
- TGFB/TGFBR2/TGFBR1/km23-1/SMAD2 is a complex of TGFB/TGFBR2/TGFBR1/km23-1, SMURF2, SMAD2

Genes (40): ARRB2, AXIN1, BAMBI, CAV1, CCN2, CTNNB1, DAB2, DACT2, DAXX, EIF2A, FKBP1A, GRB2, ITCH, NEDD4L, PDPK1, PML, PPP1CA, PPP2CA, PPP2CB, PPP2R2A, RHOA, RPS6KB1, SHC1, SKIL, SMAD2, SMAD3, SMAD4, SMAD7, SMURF1, SMURF2, SOS1, SPTBN1, STRAP, TGFBR1, TGFBR2, WWP1, XIAP, YAP1, YWHAE, ZFYVE9